# MTRR deficiency
KEGG variant 4552v1, Homo sapiens
Type: Loss of function
Gene: MTRR  5-methyltetrahydrofolate-homocysteine methyltransferase reductase

## Variations
  mutations; OmimVar: 602568

## Networks
  Cobalamin transport and metabolism (nt06538)

## Diseases
  Homocystinuria (H00183)
  Neural tube defects, folate-sensitive (H00262)

## References
  Zavadakova P et al. CblE type of homocystinuria due to methionine synthase reductase deficiency: clinical and molecular studies and prenatal diagnosis in two families. J Inherit Metab Dis 25:461-76 (2002) PMID:12555939
